IFNAR2
Organism: Homo sapiens

Complexes listed under this subunit:
- IFNAR2 x3 [PDB; PDB:3s8w]
- IFNAR2-IFNA2 complex: IFNA2 x2, IFNAR2 x2 [CORUM, PDB; PMID 21854986; PDB:2hym, PDB:3s9d, PDB:2kz1, PDB:2lag]
- Interferon kappa receptor-ligand complex: IFNAR1, IFNAR2, IFNK [ComplexPortal; PMID 12391192, 14755292, 30936491, 23046138]
- Interferon epsilon receptor-ligand complex: IFNAR1, IFNAR2, IFNE [ComplexPortal; PMID 14755292, 23449591, 30936491, 23046138]
- Interferon alpha receptor-ligand complex, IFNA4 variant: IFNA4, IFNAR1, IFNAR2 [ComplexPortal; PMID 14755292, 30936491, 23046138]
- Interferon alpha receptor-ligand complex, IFNA8 variant: IFNAR1, IFNA8, IFNAR2 [ComplexPortal; PMID 14755292, 30936491, 23046138]
- Interferon alpha receptor-ligand complex, IFNA5 variant: IFNA5, IFNAR1, IFNAR2 [ComplexPortal; PMID 14755292, 30936491, 23046138]
- Interferon alpha receptor-ligand complex, IFNA6 variant: IFNA6, IFNAR1, IFNAR2 [ComplexPortal; PMID 14755292, 30936491, 23046138]
- Interferon alpha receptor-ligand complex, IFNA7 variant: IFNA7, IFNAR1, IFNAR2 [ComplexPortal; PMID 14755292, 30936491, 23046138]
- Interferon alpha receptor-ligand complex, IFNA1 variant: P01562, IFNAR1, IFNAR2 [ComplexPortal; PMID 14755292, 30936491, 23046138]
- Interferon alpha receptor-ligand complex, IFNA14 variant: IFNA14, IFNAR1, IFNAR2 [ComplexPortal; PMID 14755292, 30936491, 23046138]
- Interferon alpha receptor-ligand complex, IFNA10 variant: IFNA10, IFNAR1, IFNAR2 [ComplexPortal; PMID 14755292, 30936491, 23046138]
- Interferon alpha receptor-ligand complex, IFNA16 variant: IFNA16, IFNAR1, IFNAR2 [ComplexPortal; PMID 14755292, 30936491, 23046138]
- Interferon alpha receptor-ligand complex, IFNA21 variant: IFNA21, IFNAR1, IFNAR2 [ComplexPortal; PMID 14755292, 30936491, 23046138]
- Interferon alpha receptor-ligand complex, IFNA17 variant: IFNA17, IFNAR1, IFNAR2 [ComplexPortal; PMID 14755292, 30936491, 23046138]
- IFNAR: IFNAR1, IFNAR2 [CellChatDB, Cellinker, Guide2Pharma, ICELLNET, KEGG-MEDICUS, SIGNOR, SPIKE; PMID 23449591, 11514542, 15032600]
- IFNAR1-IFNAR2-IFNB1 complex: IFNB1, IFNAR1, IFNAR2 [CORUM, Compleat, ComplexPortal; PMID 10049744, 10493588, 23046138, 14755292, 30936491]
- IFNAR1-IFNAR2-IFNW1 complex: IFNW1, IFNAR1, IFNAR2 [CORUM, ComplexPortal, PDB; PMID 14755292, 30936491, 21854986, 23046138; PDB:3SE4, PDB:3se4]
- IFNAR1-IFNAR2-IFNA2 complex: IFNA2, IFNAR1, IFNAR2 [CORUM, CellPhoneDB, ComplexPortal, PDB; PMID 14755292, 30936491, 21854986, 23046138; PDB:3se3, PDB:3SE3]